Compound: Stellettamide A
KEGG compound C16893

Properties
  Formula: C26H45N2O
  Exact mass: 401.3532
  Mol weight: 401.65

Cross-references
  CAS: 129744-24-7
  PubChem: 96023395
  KNApSAcK: C00034690
  NIKKAJI: J862.303A
